# phosphoglycerate dehydrogenase
EC 1.1.1.95
Class: Oxidoreductases > Acting on the CH-OH group of donors > With NAD+ or NADP+ as acceptor
Systematic name: 3-phospho-D-glycerate:NAD+ 2-oxidoreductase
Also called: PHGDH (gene name); D-3-phosphoglycerate:NAD+ oxidoreductase; alpha-phosphoglycerate dehydrogenase; 3-phosphoglycerate dehydrogenase; 3-phosphoglyceric acid dehydrogenase; D-3-phosphoglycerate dehydrogenase; glycerate 3-phosphate dehydrogenase; glycerate-1,3-phosphate dehydrogenase; phosphoglycerate oxidoreductase; phosphoglyceric acid dehydrogenase; SerA; 3-phosphoglycerate:NAD+ 2-oxidoreductase; SerA 3PG dehydrogenase; 3PHP reductase

Reaction
* 3-phospho-D-glycerate + NAD+ = 3-phosphooxypyruvate + NADH + H+

Reactions in KEGG
* 3-Phospho-D-glycerate + NAD+ <=> 3-Phosphonooxypyruvate + NADH + H+ (R01513)
* 2-Hydroxyglutarate + NAD+ <=> 2-Oxoglutarate + NADH + H+ (R08198)

Substrates
* 3-phospho-D-glycerate; NAD+

Products
* 3-phosphooxypyruvate; NADH; H+

Pathways
* Glycine, serine and threonine metabolism (map00260)
* Cysteine and methionine metabolism (map00270)
* Methane metabolism (map00680)
* Metabolic pathways (map01100)
* Biosynthesis of secondary metabolites (map01110)
* Microbial metabolism in diverse environments (map01120)

Comment
* This enzyme catalyses the first committed and rate-limiting step in the phosphoserine pathway of serine biosynthesis. The reaction occurs predominantly in the direction of reduction. The enzyme from the bacterium Escherichia coli also catalyses the activity of EC 1.1.1.399, 2-oxoglutarate reductase [6].

Orthologs
* D-3-phosphoglycerate dehydrogenase / 2-oxoglutarate reductase (serA, PHGDH, K00058): human PHGDH; budding yeast SER3, SER33; Arabidopsis PGDH, AT3G19480, EDA9; E. coli serA

History
* EC 1.1.1.95 created 1972, modified 2006, modified 2016

References
* PIZER LI. THE PATHWAY AND CONTROL OF SERINE BIOSYNTHESIS IN ESCHERICHIA COLI. J Biol Chem 238:3934-44 (1963) PMID:14086727
* Walsh DA and Sallach HJ. Purification and properties of chicken liver D-3-phosphoglycerate dehydrogenase. Biochemistry 4:1076-85 (1965) PMID:4378782
* Slaughter JC and Davies DD. The isolation and characterization of 3-phosphoglycerate dehydrogenase from peas. Biochem J 109:743-8 (1968) PMID:4386930
* Sugimoto E and Pizer LI. The mechanism of end product inhibition of serine biosynthesis. I. Purification and kinetics of phosphoglycerate dehydrogenase. J Biol Chem 243:2081-9 (1968) PMID:4384871
* Schuller DJ et al. The allosteric ligand site in the Vmax-type cooperative enzyme phosphoglycerate dehydrogenase. Nat Struct Biol 2:69-76 (1995) PMID:7719856
* Zhao G and Winkler ME. A novel alpha-ketoglutarate reductase activity of the serA-encoded 3-phosphoglycerate dehydrogenase of Escherichia coli K-12 and its possible implications for human 2-hydroxyglutaric aciduria. J Bacteriol 178:232-9 (1996) PMID:8550422
* Achouri Y et al. Cloning, sequencing and expression of rat liver 3-phosphoglycerate dehydrogenase. Biochem J 323 ( Pt 2):365-70 (1997) PMID:9163325
* Dey S et al. Crystal structure of Mycobacterium tuberculosis D-3-phosphoglycerate dehydrogenase: extreme asymmetry in a tetramer of identical subunits. J Biol Chem 280:14892-9 (2005) PMID:15668249
